# D-3-phosphoglycerate dehydrogenase (gene PHGDH, UniProt Q5EAD2, BMDBP01072)

Organism: Bos taurus
Type: enzyme
EC: 1.1.1.95, 1.1.1.399, 1.1.1.37
General function: Coenzyme transport and metabolism
Specific function: Catalyzes the reversible oxidation of 3-phospho-D-glycerate to 3-phosphonooxypyruvate, the first step of the phosphorylated L-serine biosynthesis pathway. Also catalyzes the reversible oxidation of 2-hydroxyglutarate to 2-oxoglutarate and the reversible oxidation of (S)-malate to oxaloacetate.

## Reactions
3-Phosphoglyceric acid + NAD <=> Phosphohydroxypyruvic acid + NADH

## Pathways
Amino-acid biosynthesis; L-serine biosynthesis; L-serine from 3-phospho-D-glycerate: step 1/3

## Associated metabolites
Oxoglutaric acid; 3-Phosphoglyceric acid; NADH